iAM_Pb448: Nucleotides
Organism: Plasmodium berghei
4 reactions and 6 genes.
The model file names no subsystems; reactions are grouped by the subsystem or pathway that their identifiers have in BiGG, VMH, KEGG or MetaCyc, so a group may be only a fragment of its pathway.

1. Adentylate kinase  GTP, EC 2.7.4.10, 2.7.4.4
   AMP + GTP <-> ADP + GDP  (mitochondria)
   Genes: PBANKA_071760

2. Adenosine monophosphate deaminase, EC 3.5.4.17, 3.5.4.6
   AMP + H2O + H+ -> IMP + Ammonium  (cytosol)
   Genes: PBANKA_134440

3. Ap4A hydrolase, asymmetrically, EC 3.6.1.61, 3.6.1.17
   P1,P4-Bis(5'-adenosyl) tetraphosphate + H2O -> AMP + ATP + 2 H+  (cytosol)
   Genes: PBANKA_123530

4. Thioredoxin reductase  NADPH, EC 1.8.1.9, 1.6.4.5
   H+ + NADPH + Oxidized thioredoxin -> NADP+ + Reduced thioredoxin  (mitochondria)
   Genes: PBANKA_135800 and (PBANKA_102340 or PBANKA_082470)